yatein biosynthesis I

Organisms with evidence: Sinopodophyllum hexandrum, Podophyllum peltatum
Source: MetaCyc

Reaction steps:
1. (-)-matairesinol + a reduced [NADPH-hemoprotein reductase] + oxygen => (-)-pluviatolide + an oxidized [NADPH-hemoprotein reductase] + 2 H2O (EC 1.14.19.72; RXN-16360)
   enzyme: pluviatolide synthase [Sinopodophyllum hexandrum], encoded by CYP719A23 (L7T8H2)
   enzyme: pluviatolide synthase [Podophyllum peltatum], encoded by CYP719A24 (L7T720)
2. S-adenosyl-L-methionine + (-)-pluviatolide => S-adenosyl-L-homocysteine + (-)-bursehernin + H+ (EC 2.1.1.323; RXN-16361)
   enzyme: pluviatolide O-methyltransferase, gene not recorded (protein pluviatolide 4-O-methyltransferase)
   enzyme: pluviatolide methyltransferase [Sinopodophyllum hexandrum], encoded by OMT3
3. (-)-bursehernin + oxygen + a reduced [NADPH-hemoprotein reductase] => (-)-5'-demethylyatein + H2O + an oxidized [NADPH-hemoprotein reductase] (EC 1.14.14.131; RXN-17347)
   enzyme: bursehernin 5'-hydroxylase, gene not recorded
   enzyme: bursehernin 5'-hydroxylase [Sinopodophyllum hexandrum], encoded by CYP71CU1
4. S-adenosyl-L-methionine + (-)-5'-demethylyatein => S-adenosyl-L-homocysteine + (-)-yatein + H+ (EC 2.1.1.330; RXN-17348)
   enzyme: 5'-demethylyatein 5'-O-methyltransferase, gene not recorded
   enzyme: 5'-demethylyatein 5'-O-methyltransferase [Sinopodophyllum hexandrum], encoded by OMT1

Genes (5): CYP719A23, CYP719A24, OMT3, CYP71CU1, OMT1

Identifier: PWY-7748
Pathway class: Yatein Biosynthesis
Linked pathways: (-)-yatein -> (-)-4'-demethyl-epipodophyllotoxin biosynthesis -> 6-methoxypodophyllotoxin biosynthesis; (-)-matairesinol -> matairesinol biosynthesis
Expected taxonomic range: Magnoliopsida
Expected taxonomic range: Magnoliopsida
